1,6-anhydro-N-acetylmuramate degradation in Aliivibrio fischeri (strain ATCC 700601 / ES114) (Vibrio fischeri)

Class: Amino-sugar metabolism

Member: Anhydro-N-acetylmuramic acid kinase, gene anmK (VF_A0492), UniProt Q5E084, EC 2.7.1.170
  1,6-anhydro-N-acetyl-beta-muramate + ATP + H2O = N-acetyl-D-muramate 6-phosphate + ADP + H(+) [RHEA:24952]
  Evidence for the pathway: by sequence model
Member: N-acetylmuramic acid 6-phosphate etherase, gene murQ (VF_1114), UniProt Q5E5T7, EC 4.2.1.126
  N-acetyl-D-muramate 6-phosphate + H2O = N-acetyl-D-glucosamine 6-phosphate + (R)-lactate [RHEA:26410]
  Evidence for the pathway: by sequence model
